Reaction: 19-hydroxy-8-O-methyltetrangulol = 19-hydroxytetrangulol
Not balanced or not checked.
Compounds:
- 19-hydroxy-8-O-methyltetrangulol (MNXM5429; chebi:31062), C20H14O5, charge 0, SMILES COC1=C2C(=O)C3=CC=C4C=C(CO)C=C(O)C4=C3C(=O)C2=CC=C1
- 19-hydroxytetrangulol (MNXM6655; chebi:31063), C19H12O5, charge 0, SMILES O=C1C2=CC=C3C=C(CO)C=C(O)C3=C2C(=O)C2=CC=CC(O)=C12

The same reaction in each source database:
- KEGG: 19-Hydroxytetrangulol <=> 19-Hydroxy-8-O-methyltetrangulol
- ModelSEED: 19-Hydroxytetrangulol = 19-Hydroxy-8-O-methyltetrangulol

Names: R06654

Source identifiers: KEGG R06654, ModelSEED rxn04489
MetaNetX MNXR110424
